Causal activity model. Organism: Homo sapiens.

1. growth factor activity, enabled by BMP2 [direct assay: PMID 22227436]
   occurs in: extracellular region [PMID 22227436]
   part of: BMP signaling pathway [PMID 16771708]
   directly positively regulates (+) step 2 (BMPR2 transforming growth factor beta receptor activity) [direct assay: PMID 22227436]

2. transforming growth factor beta receptor activity, enabled by BMPR2 [biological aspect of ancestor: GO_REF:0000033]
   occurs in: plasma membrane [PMID 25187962]
   part of: BMP signaling pathway [PMID 18436533]
   directly positively regulates (+) step 3 (BMPR1A transforming growth factor beta receptor activity, type I) [biological aspect of ancestor: GO_REF:0000033]

3. transforming growth factor beta receptor activity, type I, enabled by BMPR1A [direct assay: PMID 9136927]
   input: SAMD1 [PMID 9136927]
   occurs in: plasma membrane [PMID 15657086]
   part of: BMP signaling pathway [PMID 18436533, PMID 9389648]
   directly positively regulates (+) step 6 (SMAD1 DNA-binding transcription factor activity) [direct assay: PMID 9136927]; step 5 (SMAD5 DNA-binding transcription factor activity) [direct assay: PMID 9136927]; step 4 (SMAD9 DNA-binding transcription factor activity) [direct assay: PMID 9136927]

4. DNA-binding transcription factor activity, enabled by SMAD9 [sequence similarity: PMID 9389648]
   occurs in: nucleus [PMID 9389648]
   part of: BMP signaling pathway [PMID 8653785]

5. DNA-binding transcription factor activity, enabled by SMAD5 [curator inference: PMID 33510867]
   occurs in: nucleus [PMID 9759503]
   part of: BMP signaling pathway [GO_REF:0000024]

6. DNA-binding transcription factor activity, enabled by SMAD1 [direct assay: PMID 9389648]
   occurs in: nucleus [PMID 9389648]
   part of: BMP signaling pathway [PMID 8653785]

Gene products: BMP2, BMPR1A, BMPR2, SAMD1, SMAD1, SMAD5, SMAD9

Model: BMP2 signaling pathway (Human)